# tRNA(Arg)
Type: small molecule
Organism: Homo sapiens
Identifier: CHEBI:29171

Targets:
1. tRNA(Arg) (small molecule) up-regulates the quantity of Arg-tRNA(Arg) (small molecule) as its precursor. PMID 28271488